Restoration of miR-223-3p expression in aged mouse uteri with Samul-tang administration
Restoration of miR-223-3p expression in aged mouse uteri with Samul-tang administration. Jihyun Kim, et al. Integr Med Res. 2022 Jun;11(2):100835. PMC8814392, F2

Genetic regulatory network of differentially expressed genes. Protein–protein interaction network of the identified differentially expressed genes (DEGs) constructed using Search Tool for the Retrieval on Interacting Genes (STRING). Kyoto Encyclopedia of Genes and Genomes (KEGG) pathway analysis revealed that the DEGs are involved in arachidonic acid metabolism; glutathione metabolism; cytokine–cytokine receptor interaction; hematopoietic cell lineage; calcium signaling pathway; renin–angiotensin system; glycine, serine and threonine metabolism; metabolic pathways; taurine and hypotaurine metabolism; and lysosomal metabolism.

Possible Homo sapiens genes, matched automatically to the figure's text: CTSW, NAPSA, AP3B2, GNA15, PTGFR, CTSD, CTSC, CD2, CD7, MME, ALOX15, FUT4, CXCL3, HYAL1, GSTM2, ALDH1A2, FBP2, P4HA3, BDH1, CYP26B1, GFPT2, IPPK, PIGA, PHGDH, B3GNT5, LIPG, SPHK1, SDS, HSD11B1, PAPSS2, HAL, AMDHD1, HDC, ADA
